cranial skeletal system development enabled by zfp36l2 Drer
GO-CAM causal activity model. Organism: Danio rerio.
Gene products: zfp36l2

Activities:
1. activity of zfp36l2 [mutant phenotype: PMID 38321215]
   is causally upstream of or within cranial skeletal system development [mutant phenotype: PMID 38321215]